Relations of Homo sapiens DGAT1 in PathBank, through Pathway Commons
Pathway Commons derived these pairs by rule from the database's reactions. Any PMIDs belong to those reactions, and may not test the pair.

DGAT1 catalyses a step that follows the step catalysed by ACLY; MLYCD.
DGAT1 catalyses a step that precedes the step catalysed by ACLY [PMID 1371749, 2295639, 9756920, 11481335, 11672446, 14521909 and 8 more]; ACSL1 [PMID 1531127, 9756920, 10548543, 11481335, 11672446, 14521909 and 4 more]; ALDH6A1 [PMID 1527093, 10947204]; CPT2 [PMID 44, 1528846, 3955080, 7551818, 7977144, 8214594 and 30 more]; HIBCH.